AMP biosynthesis via salvage pathway in Neisseria flavescens

Class: Purine metabolism

Sub-pathway: AMP from ADP
Step 1 of 1: Adenylate kinase, gene adk, UniProt Q59596, EC 2.7.4.3
  AMP + ATP = 2 ADP [RHEA:12973]
  Location: Cytoplasm
  Evidence for the pathway: by sequence model
